Curated chemical-gene interactions, Comparative Toxicogenomics Database
Organism: Rattus norvegicus

The compound results in decreased expression of protein:
- Actr1a, Actr3, Ahcy, Akap8, Akr1a1, Akr7a2, Atp5f1a, Btf3, Cacybp, Caprin1, Casp3, Ccs, Cct2, Cct3, Cct4, Cct5, Cct8, Ckb, Cnn3, Crmp1, Csde1, Csk, Ddx3x, Dpysl2, Dpysl3, Dpysl5, Dync1i2, Eef1a1, Eef2, Eif4a1, Eno1, Ezr, Fabp7, Fubp1, Gapdh, Gdi1, Glrx3, Got1, Grpel1, Gstp1, Hnrnpa1, Hnrnpa2b1, Hnrnpa3, Hnrnpab, Hnrnpc, Hnrnph1, Hnrnpk, Hsp90b1, Hspa4, Hspa5, Hspa8, Hspd1, Idh1, Ivd, Jpt1, Lap3, Lasp1, Lypla2, Mapre1, Mapt, Msn, Myef2, Ndufs1, Nono, Nsf, Ola1, P4hb, Pcbp2, Pdia3, Pebp1, Pkm, Ppia, Ppp1r7, Ppp2r1a, Prdx4, Psma3, Psmb7, Psmd1, Psmd7, Rbm8a, Rplp0, Rplp2, Rpsa, Sec23a, Septin3, Septin5, Srsf7, Stip1, Stmn1, Taldo1, Ttr, Tuba1b, Tuba1c, Tubb2a, Tubb3, Tubb5, Tufm, Ubqln1, Uchl1, Uqcrc2, Vim, Ywhab, Ywhag (PMID 19954255)
- Bcl2, Bdnf (PMID 22024335)
- Ccnd1, Thra (PMID 24218147)

The compound results in increased expression of protein:
- Aldoa, Atp5f1a, Atp5f1b, Atp6v1b2, Casp3, Ccs, Cct2, Cct3, Cct4, Cct8, Ckb, Cnn3, Coro1a, Crk, Ddx3x, Dpysl2, Dpysl3, Dync1i2, Eif1a, Eif4a3, Eno1, Fubp1, Gapdh, Glud1, Gnb1, Got1, Gstp1, Hnrnpa2b1, Hnrnpa3, Hnrnpc, Hnrnph1, Hnrnpk, Hsp90b1, Hspa4, Hspa5, Hspa8, Hspd1, Hyou1, Ik, Impdh2, Krt10, Lmnb1, Msn, Nup50, P4hb, Pa2g4, Pcbp2, Pfn1, Phgdh, Pkm, Polr2e, Ppia, Ppid, Ppie, Prdx2, Prdx4, Psmb1, Psmb7, Psmd11, Psmd7, Psmd8, Psme2, Ptpn11, Septin11, Sod2, Srsf7, Stmn1, Stoml2, Taldo1, Tkt, Tpi1, Ttr, Tuba1c, Tubb2a, Tubb3, Tubb5, Txnl1, Uchl1, Uqcrc2, Vcp, Ywhae, Ywhaz (PMID 19954255)

The compound results in increased expression of mRNA:
- Cyp1a1, Cyp2b1, Cyp3a23-3a1 (PMID 16107549)
- Esr1, Esr2, Igf1 (PMID 16414171)
- Cyp1a2, Cyp3a2 (PMID 22331496)
- Gap43 (PMID 19954255)
- Thrb (PMID 22024335)

The compound results in decreased expression of mRNA:
- Bcl2, Bdnf, Thra (PMID 22024335)
- Dpysl3, Gap43 (PMID 19954255)
- Pgr (PMID 16414171)
- Thrb (PMID 24218147)

The compound affects the expression of protein:
- Aco2, Alb, Aldoc (PMID 19954255)

The compound results in decreased activity of protein:
- Cat, Gsr (PMID 20096757)

The compound results in increased activity of protein:
- Cat (PMID 22331496)

The compound results in decreased expression of mRNA alternative form:
- Thra (PMID 22024335)

Interactions in context:
- the compound binds to and results in increased activity of AHR protein (PMID 16601080)
- the compound inhibits the reaction [Tetrachlorodibenzodioxin results in increased activity of AHR protein] (PMID 16601081)
- the compound results in decreased phosphorylation of and results in decreased activity of AKT1 protein (PMID 24218147)
- the compound inhibits the reaction [Metribolone binds to AR protein] (PMID 16005038)
- the compound inhibits the reaction [dibenzofuran analog results in increased expression of CYP1A1 mRNA] (PMID 20566336)
- the compound inhibits the reaction [Tetrachlorodibenzodioxin results in increased activity of CYP1A1 protein] (PMID 16601081)
- CYP1A1 protein results in increased oxidation of the compound (PMID 21673328)
- [CYP1A1 protein results in increased oxidation of the compound] which results in increased abundance of the compound metabolite (PMID 21673328)
- [hexabrominated diphenyl ether 153 co-treated with the compound co-treated with 2,2',4,4'-tetrabromodiphenyl ether] results in increased expression of CYP1A1 mRNA (PMID 16107549)
- CYP1A2 protein results in increased oxidation of the compound (PMID 21673328)
- [CYP1A2 protein results in increased oxidation of the compound] which results in increased abundance of the compound metabolite (PMID 21673328)
- CYP2A2 protein results in increased oxidation of the compound (PMID 21673328)
- [CYP2A2 protein results in increased oxidation of the compound] which results in increased abundance of the compound metabolite (PMID 21673328)
- CYP2B1 protein results in increased oxidation of the compound (PMID 21673328)
- [CYP2B1 protein results in increased oxidation of the compound] which results in increased abundance of the compound metabolite (PMID 21673328)
- CYP2C12 protein results in increased oxidation of the compound (PMID 21673328)
- [CYP2C12 protein results in increased oxidation of the compound] which results in increased abundance of the compound metabolite (PMID 21673328)
- CYP2C6 protein results in increased oxidation of the compound (PMID 21673328)
- [CYP2C6 protein results in increased oxidation of the compound] which results in increased abundance of the compound metabolite (PMID 21673328)
- CYP2D1 protein results in increased oxidation of the compound (PMID 21673328)
- [CYP2D1 protein results in increased oxidation of the compound] which results in increased abundance of the compound metabolite (PMID 21673328)
- CYP3A2 protein results in increased oxidation of the compound (PMID 21673328)
- [CYP3A2 protein results in increased oxidation of the compound] which results in increased abundance of the compound metabolite (PMID 21673328)
- CYP3A23-3A1 protein results in increased oxidation of the compound (PMID 21673328)
- [CYP3A23-3A1 protein results in increased oxidation of the compound] which results in increased abundance of the compound metabolite (PMID 21673328)
- the compound promotes the reaction [Estradiol results in decreased expression of ESR2 mRNA] (PMID 16414171)
- the compound results in increased expression of and results in increased phosphorylation of GAP43 protein (PMID 19954255)
- the compound results in decreased phosphorylation of and results in increased activity of GSK3B protein (PMID 24218147)
- the compound inhibits the reaction [Estradiol results in increased expression of IGF1 mRNA] (PMID 16414171)

Effects on cell and tissue processes:
- the compound results in decreased catalase activity, in Kidney (PMID 20223270)
- the compound results in increased cellular response to oxidative stress, in Liver (PMID 20223270, 24218147)
- the compound results in increased cellular response to oxidative stress, in Kidney (PMID 20223270)
- the compound results in increased cellular response to reactive oxygen species, in Liver (PMID 24218147)
- the compound results in increased glial cell differentiation, in Neural Stem Cells, Cells, Cultured (PMID 28851516)
- the compound affects locomotory behavior (PMID 21783602)
- the compound results in increased negative regulation of catalase activity, in Kidney (PMID 20223270)
- the compound affects neuron differentiation, in Neural Stem Cells, Cells, Cultured (PMID 28851516)
- the compound results in decreased neuron differentiation, in PC12 Cells (PMID 28851516)
- the compound results in increased positive regulation of superoxide dismutase activity, in Liver (PMID 20223270)
- the compound results in increased protein kinase B signaling, in Liver (PMID 24218147)
- [[tribromodiphenyl ether 28 co-treated with 2,2',4,4'-tetrabromodiphenyl ether co-treated with the compound co-treated with pentabrominated diphenyl ether 100 co-treated with hexabrominated diphenyl ether 153 co-treated with hexabromodiphenyl ether 154 co-treated with decabromobiphenyl ether] affects regulation of thyroid hormone generation] which results in decreased abundance of Thyroxine, in Placenta (PMID 39626304)
- [[tribromodiphenyl ether 28 co-treated with 2,2',4,4'-tetrabromodiphenyl ether co-treated with the compound co-treated with pentabrominated diphenyl ether 100 co-treated with hexabrominated diphenyl ether 153 co-treated with hexabromodiphenyl ether 154 co-treated with decabromobiphenyl ether] affects regulation of thyroid hormone generation] which results in decreased abundance of Triiodothyronine, in Placenta (PMID 39626304)
- the compound results in increased superoxide dismutase activity, in Liver (PMID 20223270)

Compound: 2,2',4,4',5-brominated diphenyl ether (MeSH C477694)
